Text mining of the figure suggests these Homo sapiens genes: RPE, TKT, WNK3

Caption: Overview of NAD biosynthesis and salvage pathways and a link with other metabolic pathways via ADP-ribose. NrtR-controlled steps are indicated by a red asterisk. Metabolic enzymes and uptake transporters are shown by solid and dashed lines, respectively and colored by a metabolic pathway. De novo NAD biosynthesis pathway utilizes L-aspartate oxydase (the product of nadB gene), quinolinate synthase (nadA) and quinolinate phosphoribosyltransferase (nadC). Universal NaMN to NAD pathway utilizes nicotinate mononucleotide adenylyltransferase (nadD), and NAD synthetase (nadE). In Nam salvage pathways, NaMN is synthesized from NA and Nam precursors that are taken up by niacin transporter (niaP). Salvage I pathway involves nicotinamide deaminase (pncA), and nicotinate phosphoribosyltransferase (pncB). Salvage II pathway uses nicotinamide phosphoribosyltransferase (nadV), and nicotinamide mononucleotide adenylyltransferase (nadMAT) (,). In the third salvage pathway, NAD is synthesized from the exogenous RNam precursor delivered by the RNam transporter (pnuC) via consecutive reactions catalyzed by two separate domains of NadR, nicotinamide mononucleotide adenylyltransferase (nadRAT), and nicotinamide riboside kinase (nadRK)(,). Endogenous Nam and ADP-ribose are generated by enzymes hydrolyzing the N-glycosidic bond of NAD. Enzymes linked to NAD metabolism via ADP-ribose are ribose phosphate pyrophosphokinase (prs); ribose phosphate isomerase (rpi), ribulose phosphate epimerase (rpe), transketolase (tkt), transaldolase (tal), as well as xylose (xylAB), and arabinose (araBAD) utilization enzymes. Asp, aspartate; Trp, tryptophan; IA, iminoaspartate; Qa, quinolinic acid; NaMN, nicotinate mononucleotide; NaAD, nicotinate adenine dinucleotide; NA, nicotinic acid; Nam, nicotinamide; RNam, ribosyl nicotinamide; NMN, nicotinamide mononucleotide; ADPR, ADP-ribose; PRPP, phosphoribosyl pyrophosphate; Rib-P, ribose-5-phosphate; Xyl-P, xylulose-5-phosphate; Ara, l-arabinose; Xyl, d-xylose.
Paper: Transcriptional regulation of NAD metabolism in bacteria: NrtR family of Nudix-related regulators. Dmitry A. Rodionov, et al. Nucleic Acids Res. 2008 Apr;36(6):2047-2059. PMC2330246, Figure 1
Pathway figure: Overview of NAD biosynthesis and salvage pathways and a link with other metabolic pathways via ADP-ribose
